Pathway figure: Metabolic pathway for CMP-NeuAc synthesis from NeuAc and orotic acid [14]
Paper: Metabolic engineering of microbes for oligosaccharide and polysaccharide synthesis. Anne Ruffing, et al. Microb Cell Fact. 2006;5:25-25. PMC1544344, F5
Text mining of the figure suggests these Homo sapiens genes: SLC25A1, CUX1, MATN1

Caption: Metabolic pathway for CMP-NeuAc synthesis from NeuAc and orotic acid [14]. Enzymes – 1: CMP-NeuAc synthetase (NeuA), 2: α2,3-sialyltransferase, 3: CTP synthetase (PyrG).
